POU5F1 (POU class 5 homeobox 1)
Signalling relations curated in SPIKE. Organism: Homo sapiens.

Member of: Oct3/4-Sox2 (complex)
Upstream: MIR145 inhibits (-) POU5F1 by mrna stability [Xu 2009, PMID 19409607]
Downstream: POU5F1 inhibits (-) MIR145 by transcription regulation [Xu 2009, PMID 19409607]
Downstream: POU5F1 activates (+) NANOG by transcription regulation [Pan 2007, PMID 17211451]
Interacts with: FOXD3 (Y2H) [PMID 17145710]